MDC1 (Homo sapiens): relations recorded in Comparative Toxicogenomics Database
This database curates links between chemicals and genes. Its gene-to-gene pairs are inferred by rule, often only because both genes are linked to the same chemical, so the cited papers may not show a direct effect.

MDC1 has its expression controlled by CYP3A4 [PMID 33884520]; PPARA [PMID 19710929]; TP53 [PMID 36634904].
MDC1 has its state changed by AQP7 [PMID 11972053, 32406909]; AQP9 [PMID 11972053, 19341753, 32406909]; AS3MT [PMID 28537708, 32406909]; CTSL [PMID 23968587, 32406909]; GSTO1 [PMID 16930657, 32406909]; OGA; PNP [PMID 12928150, 19248796, 32406909]; SLCO1B1 [PMID 16479312, 32406909].
MDC1 is affected by 2,2',4,4'-Tetrabromodiphenyl ether [PMID 31675489]; 2,4,6-tribromophenol [PMID 31675489]; 2,4-dibromophenyl 2,4,6-tribromophenyl ether [PMID 31675489]; 3,3',5,5'-tetrabromobisphenol A [PMID 31675489]; 5-azacytidine [PMID 20823114]; 9-aminoacridine [PMID 26928355]; Arsenic [PMID 25304211]; Cuprizon [PMID 34122009]; Delta(9)-tetrahydrocannabinol [PMID 29691375]; Enterolactone [PMID 19167446]; FR900359 [PMID 37730182]; N(alpha)-methyl-L-tryptophan [PMID 31054353]; all-trans-retinoic acid [PMID 33167477]; aristolochic acid A [PMID 33212167]; arsenite(3-) [PMID 32406909]; benzo[a]pyrene [PMID 25690898, 32234424]; bis(2-chloroethyl) sulfide [PMID 19845377]; bisphenol A [PMID 31675489]; bortezomib [PMID 20977926]; caffeine [PMID 35688186]; calcitriol [PMID 21592394]; camptothecin [PMID 26928355]; casticin [PMID 29098808]; cisplatin [PMID 27392435, 27594783]; clozapine [PMID 34122009].
MDC1 is affected by coumarin [PMID 35688186]; coumestrol [PMID 19167446]; cyclosporin A [PMID 20106945, 25562108]; decabromodiphenyl ether [PMID 31675489]; dicrotophos [PMID 28302478]; doxorubicin [PMID 29803840]; enzyme inhibitor [PMID 23301498]; genistein [PMID 20884965]; hexadecanoic acid [PMID 28073184]; menadione [PMID 20044591]; methyl methanesulfonate [PMID 23649840]; n-propyl gallate [PMID 26928355]; paracetamol [PMID 22230336]; pirinixic acid [PMID 19710929]; quercetin [PMID 35688186]; ribonucleotide; sunitinib [PMID 31533062]; temozolomide [PMID 31758290]; testosterone [PMID 21592394]; trichostatin A [PMID 28542535]; troglitazone [PMID 19140230]; valproic acid [PMID 25979313].
MDC1 is in a complex with G3BP1.